Possible Homo sapiens genes, matched automatically to the figure's text: ILK, RICTOR, RAC1, CDC42, ILKAP, FAS
Possible Mus musculus genes, matched automatically to the figure's text: Ilk, Rictor, tor, Rac1, Cdc42, Ilkap, Fas

Caption: ILKs activity through signaling pathways, its interactions on a cellular level and subcellular localization. For the details, please see the text. Asterisks indicate pathways that may be initiated at a focal adhesion (FA) site regardless of the direct or indirect way of ILKs docking to FA. For the sake of simplification, the impact of FA-dependent ILK’s action on downstream effectors has been displayed as one of those. Please note that there are numbers in the figure, which refer to the issues and questions posed in Fig. . To highlight pathways related exclusively to particular isoforms of Parvin, α-, β-, and γ-Parvins are symbolically indicated by spheres connected to the silhouette of Parvin or shown in parentheses. The shape of ILK was modeled after the one included in the excellent review on ILK written by Widmaier and colleagues []. It is crucial to mention that not all of the interactions shown here might be direct, especially when it comes to phosphorylated downstrean targets of ILK. As mentioned in the text, there might be a kinase/kinases which upon binding to ILK phosphorylate, e.g., Akt or GSK3β. Nevertheless, ILK’s action impacts all proteins and pathways presented in the graphic. BAX-Bcl-2-associated protein X; BAD-Bcl-2 antagonist of cell death; Bcl2-B-cell lymphoma 2; EVs-extracellular vesicles; GTP—Guanosine-5′-triphosphate; MRP1—multidrug resistance protein 1; NLS—nuclear localization signal; NO—nitric oxide; P-phosphorylated residues of ILK; TFs—transcription factors, U-ubiquitin. Color coding: ILK’s interactors—green, downstream targets—turquoise, transcription factors—grey; in the apoptotic pathway: pro-apoptotic proteins—red, anti-apoptotic proteins—yellow; some selected proteins have been highlighted in other colors
Paper: Integrin-linked kinase (ILK): the known vs. the unknown and perspectives. Agata Górska, et al. Cell Mol Life Sci. 2022;79(2):100. PMC8799556, F6
Pathway figure: Integrin-linked kinase (ILK): the known vs. the unknown and perspectives
